SEED subsystem: CBSS-393121.3.peg.1913

Functional roles, each with the reactions it catalyses.

ATP-dependent DNA helicase UvrD/PcrA
  (nothing) <=> DNA replication (rxn13783)
DNA ligase (EC 6.5.1.2)
  (nothing) <=> DNA replication (rxn13783)

Class: Clustering-based subsystems